MNXR156155: Endotoxin Synthesis phosphotransferase n C18 0

Reaction: KDO 2 lipid A (MNXM1093281) + 3-(Phosphonooxy)-1,2-propanediyl dioctadecanoate (MNXM737489) = KDO 2 lipid A with 1 diphosphate (MNXM1093283) + 1,2-dioctadecanoylglycerol (MNXM4217)
Not balanced or not checked.

The same reaction in each source database:
- BiGG EDTXSF180 (Endotoxin Synthesis phosphotransferase n C18 0): 1,2-Diacyl-sn-glycerol (dioctadecanoyl, n-C18:0) + KDO 2  lipid  A  with 1 diphosphate C110H196N2O42P3 = 1,2-dioctadecanoyl-sn-glycerol 3-phosphate + KDO 2  lipid  A  C110H196N2O39P2
